cadherin-related family member 1
KEGG ortholog K16501
Symbol: CDHR1, PCDH21

[Diseases]
  Cone-rod dystrophy and cone dystrophy (H00481)
  Macular dystrophy (H01770)

[Functional classification]
  KEGG Orthology (KO) > Brite Hierarchies > Protein families: signaling and cellular processes > Cell adhesion molecules
  Cell adhesion molecules > Cadherins > Cadherin related

[Genes in model organisms]
  Homo sapiens (human): CDHR1
  Mus musculus (house mouse): Cdhr1
  Rattus norvegicus (rat): Cdhr1
  Danio rerio (zebrafish): 108191765, cdhr1a

[References]
  Bolz H et al. Protocadherin-21 (PCDH21), a candidate gene for human retinal dystrophies. Mol Vis 11:929-33 (2005) PMID:16288196
